QRSL1P1 (Homo sapiens): relations recorded in Comparative Toxicogenomics Database

QRSL1P1 is affected by cylindrospermopsin [PMID 24921660].